Causal activity model. Organism: Mus musculus.

1. activity of Gm17266 [mutant phenotype: PMID 38697008]
   is causally upstream of or within male gonad development [mutant phenotype: PMID 38697008]

Gene products: Gm17266

Model: Individual disruption of 12 testis-enriched genes via the CRISPR/Cas9 system does not affect the fertility of male mice.